SOX17 (Homo sapiens): relations recorded in Comparative Toxicogenomics Database
This database curates links between chemicals and genes. Its gene-to-gene pairs are inferred by rule, often only because both genes are linked to the same chemical, so the cited papers may not show a direct effect.

SOX17 has its expression controlled by NOG [PMID 27188386].
SOX17 is affected by 5-aza-2'-deoxycytidine [PMID 18413743]; 5-bromo-2'-deoxyuridine [PMID 24154490]; 5-fluorouracil [PMID 24154490, 24737281]; 6-aminonicotinamide [PMID 24154490]; CGP 52608 [PMID 28238834]; CHIR 99021 [PMID 31711903]; Chlorophacinone [PMID 24154490]; Dasatinib [PMID 24154490]; Licochalcone B [PMID 33647349]; N(alpha)-methyl-L-tryptophan [PMID 31054353]; N-nitrosodiethylamine [PMID 21527772]; Resveratrol [PMID 19371625, 25905778]; actinomycin D [PMID 24154490]; aflatoxin B1 [PMID 22100608, 27153756]; all-trans-retinoic acid [PMID 24154490, 31600526, 31711903]; arsenite(3-) [PMID 23974009]; benzo[a]pyrene [PMID 27901495]; bisphenol A [PMID 24090592, 27271280, 30951980]; butanal [PMID 26079696]; camptothecin [PMID 30720231]; carbamazepine [PMID 25979313]; columbamine [PMID 23124089]; diethylstilbestrol [PMID 19371625, 24154490]; dimethyl sulfoxide [PMID 22105179]; diniconazole [PMID 24154490].
SOX17 is affected by dinoseb [PMID 24154490]; diquat [PMID 24154490]; dorsomorphin [PMID 24154490, 27188386]; doxorubicin [PMID 24154490]; fluazinam [PMID 24154490]; flusilazole [PMID 24154490]; gefitinib [PMID 24154490]; hexaconazole [PMID 24154490]; imatinib methanesulfonate [PMID 24154490]; isotretinoin [PMID 24154490]; lead(0) [PMID 37467947]; maleic acid [PMID 28392987]; mianserin [PMID 24154490]; paracetamol [PMID 22230336]; phenylmercury acetate [PMID 27188386]; ritanserin [PMID 24154490]; silicon dioxide [PMID 25895662]; sorafenib [PMID 24154490]; sunitinib [PMID 24154490]; thalidomide [PMID 24154490]; triclosan [PMID 30510588]; valproic acid [PMID 24154490, 25979313, 37505509]; vandetanib [PMID 24154490]; ziprasidone [PMID 24154490]; zoledronic acid [PMID 24714768].
SOX17 is in a complex with RORA.